Pathway figure: CD180 is a close relative of TLR4 and together with BCR signaling can promote B-cell activation and differentiation
Paper: Controlling immune responses by targeting antigens to dendritic cell subsets and B cells. Craig P. Chappell, et al. Int Immunol. 2014 Jan;26(1):3-11. PMC3904668, F1
Possible Homo sapiens genes, matched automatically to the figure's text: CD180, VAV1, MYD88, TLR4, BCR

Caption: CD180 is a close relative of TLR4 and together with BCR signaling can promote B-cell activation and differentiation. The extracellular domains of CD180 and TLR4 have 61% sequence similarity and 29% sequence identity and interact with 25kDa molecules MD-1 and MD-2, respectively. TLR4 and CD180 have different signaling domains in their cytoplasmic tails, but both molecules promote B-cell activation, proliferation and differentiation. Unlike TLR4, CD180 does not require MyD88/TRIF (TIR-domain-containing adaptor-inducing IFN-β)-dependent signaling. CD180 can activate PI-3K and Vav-1, and synergize with BCR signaling via a pathway yet to be defined to induce B-cell activation and differentiation.
